enabled by YNL034W Scer
GO-CAM causal activity model. Organism: Saccharomyces cerevisiae S288C.

Activities:
1. activity of YNL034W [mutant phenotype: PMID 36441813]
   is causally upstream of or within sexual sporulation resulting in formation of a cellular spore [mutant phenotype: PMID 36441813]

Gene products: YNL034W